UQCR11 (Homo sapiens): relations recorded in Recon X
Pathway Commons derived these pairs by rule from the database's reactions. Any PMIDs belong to those reactions, and may not test the pair.

UQCR11 catalyses a step that follows the step catalysed by ALDH1B1 [PMID 10453733, 11047755]; ALDH2 [PMID 10453733, 11047755]; ALDH3A2 [PMID 10453733, 11047755]; ALDH7A1 [PMID 10453733, 11047755]; ALDH9A1 [PMID 10453733, 11047755]; CYB5D1 [PMID 18831974]; SUOX [PMID 14729666]; VNN1 [PMID 10453733, 11047755]; VNN2 [PMID 10453733, 11047755]; VNN3P [PMID 10453733, 11047755].
UQCR11 catalyses a step that precedes the step catalysed by ALDH1B1 [PMID 10453733, 11047755]; ALDH2 [PMID 10453733, 11047755]; ALDH3A2 [PMID 10453733, 11047755]; ALDH7A1 [PMID 10453733, 11047755]; ALDH9A1 [PMID 10453733, 11047755]; CYB5D1 [PMID 18831974]; SUOX [PMID 14729666]; VNN1 [PMID 10453733, 11047755]; VNN2 [PMID 10453733, 11047755]; VNN3P [PMID 10453733, 11047755].
UQCR11 controls consumption of ferrocytochrome c; phenylacetaldehyde [PMID 17379813, 18621017]; phenylacetate [PMID 17379813, 18621017].
UQCR11 controls production of ferricytochrome c; phenylacetaldehyde [PMID 17379813, 18621017]; phenylacetate [PMID 17379813, 18621017].
UQCR11 is in a complex with CYC1 [PMID 10066163, 14681455, 16937356, 28844695]; UQCR10 [PMID 10066163, 14681455, 16937356, 28844695]; UQCRB [PMID 10066163, 14681455, 16937356, 28844695]; UQCRC1 [PMID 10066163, 14681455, 16937356, 28844695]; UQCRC2 [PMID 10066163, 14681455, 16937356, 28844695]; UQCRFS1; UQCRH [PMID 10066163, 14681455, 16937356, 28844695]; UQCRQ [PMID 10066163, 14681455, 16937356, 28844695].